BHLHA15: pathway-derived functional interactions
Reactome functional interaction network. Organism: Homo sapiens.

BHLHA15 is acted on by [expression control] SPI1.